Pathway figure: Multienzyme interactions of the de novo purine biosynthetic protein PAICS facilitate purinosome formation and metabolic channeling
Paper: Multienzyme interactions of the de novo purine biosynthetic protein PAICS facilitate purinosome formation and metabolic channeling. Jingxuan He, et al. J Biol Chem. 2022 May;298(5):101853. PMC9035706, F1
Automatic matches of the figure's words to Homo sapiens gene names (unchecked): SHMT2, PPAT, MTHFD2, MTHFD1L, SHMT1, GART, MTHFD1, PFAS, AIR, PAICS, ADSL

Caption: Schematic of the human de novo purine biosynthesis (DNPB) pathway. The six DNPB enzymes (cyan) convert phosphoribosyl pyrophosphate (PRPP) to inosine monophosphate (IMP) in a sequence of 10 reactions: amidophosphoribosyltransferase (PPAT) converts PRPP to 5-phosphoribosylamine (PRA); PRA is converted by trifunctional phosphoribosylglycinamide synthetase/formyltransferase/phosphoribosylaminoimidazole synthetase (GART) to glycinamide ribonucleotide (GAR), and then to phosphoribosyl-N-formylglycineamide (FGAR); phosphoribosylformylglycinamidine synthase (PFAS) converts FGAR to 5-phosphoribosylformylglycinamidine (FGAM), which is then converted by GART to 5-aminoimidazole ribotide (AIR); AIR is converted by bifunctional phosphoribosylaminoimidazole carboxylase/succinocarboxamide synthetase (PAICS) to 5-phosphoribosyl-4-carboxy-5-aminoimidazole (CAIR), and then to phosphoribosylaminoimidazolesuccinocarboxamide (SAICAR); SAICAR is converted to 5-aminoimidazole-4-carboxamide ribonucleotide (AICAR) by adenylosuccinate lyase (ADSL); finally, AICAR is converted to 5-formamidoimidazole-4-carboxamide ribotide (FAICAR) and then IMP by the bifunctional 5-aminoimidazole-4-carboxamide ribonucleotide formyltransferase/IMP cyclohydrolase (ATIC). Also shown (magenta) are the mitochondrial (serine hydroxymethyltransferase [SHMT2], bifunctional methylenetetrahydrofolate dehydrogenase/cyclohydrolase [MTHFD2/2L], formyltetrahydrofolate synthetase [MTHFD1L]) and cytosolic (serine hydroxymethyltransferase ([SHMT1], trifunctional methylenetetrahydrofolate dehydrogenase/cyclohydrolase/formyltetrahydrofolate synthetase [MTHFD1]) one-carbon metabolism enzymes responsible for the interconversion between tetrahydrofolate (THF), 5,10-methylenetetrahydrofolate (CH2-THF), 5,10-methenyltetrahydrofolate (CH=THF), and 10-formyltetrahydrofolate (CHO-THF)—the last being a necessary cofactor for DNPB.
